# High-throughput cluster 87
Organism: Saccharomyces cerevisiae S288C
Source: YHTP2008, clusters from affinity purification and mass spectrometry

Subunits:
- CSI1
- CSN9
- PCI8
- RPN5
- RRI1
- RRI2

Related known complex: Signalosome complex; proteasome regulatory particle, lid subcomplex